A human signalling or metabolic network element (an asterisk marks a variant)

[Definition]
As -- AS3MT >> GSTO1 -> MMA -| CxIV

[Steps]
1. As (Arsenic (V)) is converted or moved to MMA (Methanearsonous acid) by AS3MT, then GSTO1.
2. MMA inhibits CxIV (MT-CO3+MT-CO1+MT-CO2+(COX4I1, COX4I2)+COX5A+COX5B+(COX6A1, COX6A2)+(COX6B1, COX6B2)+COX6C+(COX7A1, COX7A2, COX7A2L)+COX7B+COX7C+(COX8A, COX8C)).

[Perturbants]
  C20296 (As)  Arsenic (V)

[Metabolites]
  Methanearsonous acid (C07295)

[Genes]
  AS3MT; arsenite methyltransferase (GeneID 57412)
  GSTO1; glutathione S-transferase omega 1 (GeneID 9446)
  COX3; cytochrome c oxidase subunit III (GeneID 4514)
  COX1; cytochrome c oxidase subunit I (GeneID 4512)
  COX2; cytochrome c oxidase subunit II (GeneID 4513)
  COX4I1; cytochrome c oxidase subunit 4I1 (GeneID 1327)
  COX4I2; cytochrome c oxidase subunit 4I2 (GeneID 84701)
  COX5A; cytochrome c oxidase subunit 5A (GeneID 9377)
  COX5B; cytochrome c oxidase subunit 5B (GeneID 1329)
  COX6A1; cytochrome c oxidase subunit 6A1 (GeneID 1337)
  COX6A2; cytochrome c oxidase subunit 6A2 (GeneID 1339)
  COX6B1; cytochrome c oxidase subunit 6B1 (GeneID 1340)
  COX6B2; cytochrome c oxidase subunit 6B2 (GeneID 125965)
  COX6C; cytochrome c oxidase subunit 6C (GeneID 1345)
  COX7A1; cytochrome c oxidase subunit 7A1 (GeneID 1346)
  COX7A2; cytochrome c oxidase subunit 7A2 (GeneID 1347)
  COX7A2L; cytochrome c oxidase subunit 7A2 like (GeneID 9167)
  COX7B; cytochrome c oxidase subunit 7B (GeneID 1349)
  COX7C; cytochrome c oxidase subunit 7C (GeneID 1350)
  COX8A; cytochrome c oxidase subunit 8A (GeneID 1351)
  COX8C; cytochrome c oxidase subunit 8C (GeneID 341947)

Name of this network: Arsenic to electron transfer in complex IV
KEGG network element N01394, Homo sapiens
Type: Env factor

[Network maps]
  Mitochondrial ROS formation (cancer) (nt06252)

[Pathways]
  Chemical carcinogenesis - reactive oxygen species (hsa05208)

[Diseases]
  Bladder cancer (H00022)
  Non-small cell lung cancer (H00014)
  Small cell lung cancer (H00013)

[References]
  Hubaux R et al. Molecular features in arsenic-induced lung tumors. Mol Cancer 12:20 (2013) doi:10.1186/1476-4598-12-20
  Henkler F et al. The role of oxidative stress in carcinogenesis induced by metals and xenobiotics. Cancers (Basel) 2:376-96 (2010) doi:10.3390/cancers2020376
  Faita F et al. Arsenic-induced genotoxicity and genetic susceptibility to arsenic-related pathologies. Int J Environ Res Public Health 10:1527-46 (2013) doi:10.3390/ijerph10041527
  Clewell HJ et al. Research toward the development of a biologically based dose response assessment for inorganic arsenic carcinogenicity: a progress report. Toxicol Appl Pharmacol 222:388-98 (2007) doi:10.1016/j.taap.2007.03.021
